Pathway figure: Key signaling pathways between amino acids, inflammatory cytokines, and tumor-specific factors gr1Amino acids stimulate muscle protein synthesis through the mTOR pathway
Paper: Inflammatory burden and amino acid metabolism in cancer cachexia. William J. Durham, et al. Curr Opin Clin Nutr Metab Care. ;12(1):72-77. PMC2742684, F1
Automatic matches of the figure's words to Homo sapiens gene names (unchecked): MTOR, ELF2, MYOD1, EIF4E
Automatic matches of the figure's words to Mus musculus gene names (unchecked): Pif, Mtor, Elf2, Myod1, Eif4e

Caption: Key signaling pathways between amino acids, inflammatory cytokines, and tumor-specific factors gr1Amino acids stimulate muscle protein synthesis through the mTOR pathway. Inflammatory cytokines and tumor specific factors inhibit muscle protein synthesis and promote muscle protein degradation.
